MNXR107224: primary alcohol:(acceptor) oxidoreductase

Reaction: isopyridoxal (MNXM3037) + H2O2 (MNXM732620) = pyridoxine (MNXM419) + O2 (MNXM735438)
Mass and charge balanced.
Compounds:
- isopyridoxal (MNXM3037; chebi:17889), C8H9NO3, charge 0, SMILES CC1=C(O)C(CO)=C(C=O)C=N1
- H2O2 (MNXM732620; chebi:16240), H2O2, charge 0, SMILES [H]OO[H]
- pyridoxine (MNXM419; chebi:16709), C8H11NO3, charge 0, SMILES CC1=NC=C(CO)C(CO)=C1O
- O2 (MNXM735438; chebi:15379), O2, charge 0, SMILES O=O
EC numbers: 1.1.99.9 (pyridoxine 5-dehydrogenase)

The same reaction in each source database:
- KEGG R01910 (primary alcohol:(acceptor) oxidoreductase): Pyridoxine + Oxygen <=> Isopyridoxal + Hydrogen peroxide
- ModelSEED rxn01397 (Primary alcohol:(acceptor) oxidoreductase; R01910): O2 + Pyridoxol = H2O2 + Isopyridoxal
